Data on one enzyme class from the literature (BRENDA)
Reaction: 2-aminoprop-2-enoate = 2-iminopropanoate

Natural substrates and products:
- the enzyme catalyzes beta-elimination of L-cystine to yield thiocysteine, pyruvate and possibly ammonia. S-Methyl L-cysteine sulfoxide and S-ethyl L-cysteine sulfoxide are substrates but are less suitable than L-cystine. No substrates: D-cystine, L- and o-cysteine and cystathionine; Brassica oleracea var. italica [Ukai 1999]
- 2-aminoprop-2-enoate -> 2-iminopropanoate (product: spontaneous partial reaction); Brassica oleracea var. italica [Ukai 1999]
- 2-iminopropanoate + H2O -> pyruvate + NH3 (product: spontaneous partial reaction); Brassica oleracea var. italica [Ukai 1999]
- L-cystine + H2O -> L-thiocysteine + pyruvate + NH3 (product: overall reaction); Brassica oleracea var. italica [Ukai 1999]
- L-cystine -> L-thiocysteine + 2-aminoprop-2-enoate; Brassica oleracea var. italica [Ukai 1999]
- S-ethyl L-cysteine sulfoxide + H2O -> ? (48% of the activity with L-cystine); Brassica oleracea var. italica [Ukai 1999]
- S-methyl L-cysteine sulfoxide + H2O -> ? (37% of the activity with L-cystine); Brassica oleracea var. italica [Ukai 1999]

Substrates and products:
- negligible activity with L-cystathionine; Brassica oleracea var. italica [Ramirez 1999]
- L-cysteine S-sulfate + H2O -> ?; Brassica oleracea var. italica [Ramirez 1999]
- L-cystine + H2O -> L-thiocysteine + pyruvate + NH3; Arabidopsis thaliana, Brassica oleracea var. italica [Jones 2003, Ukai 1999]
- L-cystine + H2O -> L-thiocysteine + pyruvate + NH3 (product: overall reaction); Brassica oleracea var. italica [Ramirez 1999]
- L-djenkolic acid + H2O -> ? (18-24% of the activity with L-cystine); Brassica oleracea var. italica [Ramirez 1999]
- S-ethyl L-cysteine + H2O -> ? (71% of the activity with L-cystine); Brassica oleracea var. italica [Ramirez 1999]
- S-ethyl L-cysteine sulfoxide + H2O -> ?; Brassica oleracea var. italica [Ukai 1999]
- S-ethyl L-cysteine sulfoxide + H2O -> ? (64% of the activity with L-cystine); Brassica oleracea var. italica [Ukai 1999]
- S-methyl L-cysteine + H2O -> ? (29% of the activity with L-cystine); Brassica oleracea var. italica [Ramirez 1999]
- S-methyl L-cysteine sulfoxide + H2O -> ?; Brassica oleracea var. italica [Ukai 1999]
- S-methyl L-cysteine sulfoxide + H2O -> ? (46% of the activity with L-cystine); Brassica oleracea var. italica [Ukai 1999]
- S-propyl L-cysteine + H2O -> ? (29% of the activity with L-cystine); Brassica oleracea var. italica [Ramirez 1999]

Cofactors:
- pyridoxal 5'-phosphate; Brassica oleracea var. italica [Ramirez 1999, Ukai 1999]

Inhibitors (-):
- not inhibitory at 0.5 mM, iodoacetate, N-ethylmaleimide, EDTA; not inhibitory: iodoacetate, N-ethylmaleimide and EDTA; Brassica oleracea var. italica [Ukai 1999]
- carboxymethoxylamine (0.5 mM, 2% residual activity; 0.5 mM, complete inhibition); Brassica oleracea var. italica [Ukai 1999]
- cyanide (12.5 mM, 5% residual activity); Brassica oleracea var. italica [Ramirez 1999]
- DL-homocysteine (2.5 mM, 59% residual activity); Brassica oleracea var. italica [Ramirez 1999]
- hydroxylamine (0.5 mM, 15% residual activity; 0.5 mM, complete inhibition); Brassica oleracea var. italica [Ukai 1999]
- hydroxylamine (12.5 mM, 3% residual activity); Brassica oleracea var. italica [Ramirez 1999]
- L-cysteine (linear noncompetitive inhibitor); Brassica oleracea var. italica [Ramirez 1999]
- pyridoxal (2.5 mM, 63% residual activity); Brassica oleracea var. italica [Ramirez 1999]

Ki:
- 1.5 mM for L-cysteine (pH 8.4, 30°C); Brassica oleracea var. italica [Ramirez 1999]

KM:
- 0.0812 mM for L-cystine (pH 8.4, 30°C); Brassica oleracea var. italica [Ramirez 1999]
- 2.32 mM for L-cystine (pH 7.6, 22°C); Arabidopsis thaliana [Jones 2003]

Specific activity:
- 29.8 µmol/min/mg (pH 8.0, 30°C); Brassica oleracea var. italica [Ukai 1999]
- 7.7 µmol/min/mg (pH 8.4, 30°C); Brassica oleracea var. italica [Ramirez 1999]

Localisation:
- cytosol (and/or vacuole); Brassica oleracea var. italica [Ukai 1999]
- vacuole (and/or cytosol); Brassica oleracea var. italica [Ukai 1999]

Source tissue:
- inflorescence; Brassica oleracea var. italica [Ukai 1999]

Post-translational modification:
- no glycoprotein; Brassica oleracea var. italica [Ukai 1999]

Subunits:
- dimer (2 * 43000, SDS-PAGE, two bands of two closely related isoforms. 2 * 47200, calculated); Brassica oleracea [Jones 2003]
- dimer (2 * 47000, MALDI-TOF, 2 * 48000, SDS-PAGE); Brassica oleracea var. italica [Ramirez 1999]
- tetramer (4 * 40000, SDS-PAGE); Brassica oleracea var. italica [Ukai 1999]
- tetramer (4 * 45000, SDS-PAGE); Brassica oleracea var. italica [Ukai 1999]

Molecular weight:
- 100000-110000 Da (gel filtration); Brassica oleracea var. italica [Ramirez 1999]
- 160000 Da (gel filtration); Brassica oleracea var. italica [Ukai 1999]
- 186000 Da (gel filtration); Brassica oleracea var. italica [Ukai 1999]
- 40000 Da (4 * 40000, SDS-PAGE); Brassica oleracea var. italica [Ukai 1999]
- 43000 Da; Brassica oleracea [Jones 2003]
- 45000 Da (4 * 45000, SDS-PAGE); Brassica oleracea var. italica [Ukai 1999]
- 47000 Da; Brassica oleracea var. italica [Ramirez 1999]
- 47200 Da; Brassica oleracea [Jones 2003]
- 48000 Da; Brassica oleracea var. italica [Ramirez 1999]
- 94000 Da (MALDI-TOF); Brassica oleracea var. italica [Ramirez 1999]

pH optimum:
- 8.5; Brassica oleracea var. italica [Ukai 1999]
- 9.1; Brassica oleracea var. italica [Ramirez 1999]

pH range:
- 3-11 (more than 50% of maximum activity); Brassica oleracea var. italica [Ukai 1999]

Temperature optimum:
- 35 °C; Brassica oleracea var. italica [Ramirez 1999]

Temperature range:
- 30-40 °C; Brassica oleracea var. italica [Ukai 1999]

pI:
- 8.3 (calculated); Brassica oleracea [Jones 2003]

pH stability:
- 3 (complete loss of activity); Brassica oleracea var. italica [Ramirez 1999]
- 4-8 (30°C, stable for 24 h); Brassica oleracea var. italica [Ramirez 1999]

Thermal stability:
- 40 °C (10 min, no loss of activity); Brassica oleracea var. italica [Ukai 1999]
- 40 °C (5 min, stable); Brassica oleracea var. italica [Ukai 1999]
- 45 °C (10 min, stable); Brassica oleracea var. italica [Ramirez 1999]
- 50 °C (10 min, 60% loss of activity); Brassica oleracea var. italica [Ukai 1999]
- 50 °C (5 min, 70% loss of activity); Brassica oleracea var. italica [Ukai 1999]

Storage:
- -20°C, little loss of activity during 6 months; Brassica oleracea var. italica [Ukai 1999]

Cloning:
- expression in Escherichia coli; Arabidopsis thaliana [Jones 2003]

Purification:
- isoform cystine lyase b, rapid purifiaction method; Brassica oleracea var. italica [Ukai 1999]

Enzyme: EC 4.4.1.35: cis-3-hydroxy-L-proline hydro-lyase (1-pyrroline-2-carboxylate-forming).
Class: Lyases > Carbon-sulfur lyases > Carbon-sulfur lyases (only sub-subclass identified to date)
Synonyms: CORI3
MetaCyc pathways: D-serine degradation; L-cysteine degradation II; L-methionine biosynthesis II; L-serine degradation; L-tryptophan degradation II (via pyruvate); felinine and 3-methyl-3-sulfanylbutan-1-ol biosynthesis; glutathione-mediated detoxification I; glycine betaine degradation I; glycine betaine degradation III; purine nucleobases degradation II (anaerobic)
KEGG pathways: Cysteine and methionine metabolism
Protein:
- Brassica oleracea var. italica [Ramirez 1999, Ukai 1999]
- CORI3 (Q9SUR6); Arabidopsis thaliana [Jones 2003]
- Q84UD0; Brassica oleracea [Jones 2003]
Names used:
- BOCL3; Brassica oleracea [Jones 2003]
- CORI3; Arabidopsis thaliana [Jones 2003]

References:
[Ramirez 1999] Ramirez, E.C.; Whitaker, J.R. Biochemical characterization of cystine lyase from broccoli (Brassica oleracea var. italica) (1999), J. Agric. Food Chem., 47, 2218-2225.
[Jones 2003] Jones, P.R.; Manabe, T.; Awazuhara, M.; Saito, K. A new member of plant CS-lyases. A cystine lyase from Arabidopsis thaliana (2003), J. Biol. Chem., 278, 10291-10296.
[Ukai 1999] Ukai, K.; Sekiya, J. Rapid purification and characterization of cystine lyase b from broccoli inflorescence (1999), Phytochemistry, 51, 853-859.